Pathway: lipoprotein biosynthesis (diacylglyceryl transfer)
Organism: Wolbachia pipientis subsp. Culex pipiens (strain wPip)

Class: Protein modification

Member: Phosphatidylglycerol--prolipoprotein diacylglyceryl transferase, gene lgt (WP0508), UniProt B3CPW3, EC 2.5.1.145
  L-cysteinyl-[prolipoprotein] + a 1,2-diacyl-sn-glycero-3-phospho-(1'-sn-glycerol) = an S-1,2-diacyl-sn-glyceryl-L-cysteinyl-[prolipoprotein] + sn-glycerol 1-phosphate + H(+) [RHEA:56712]
  Location: Cell membrane; Multi-pass membrane protein
  Function: Catalyzes the transfer of the diacylglyceryl group from phosphatidylglycerol to the sulfhydryl group of the N-terminal cysteine of a prolipoprotein, the first step in the formation of mature lipoproteins.
  Evidence for the pathway: by sequence model
